# Module M50: rhamnose catabolic process

Organism: Bacillus subtilis subsp. subtilis str. 168
Source: Abasy Atlas
Method: natural decomposition of the regulatory network into locally independent modules

Genes:
- rhaA
- rhaB
- rhaM
- yulB: DeoR family transcriptional regulator
- yuxG: oxidoreductase

Enriched processes: rhamnose catabolic process (GO:0019301, q = 6.0e-05)
